A biochemical reaction

[Equation]
6-Sulfo-beta-D-quinovose <=> 6-Sulfo-D-rhamnose

[Compounds]
- 6-Sulfo-beta-D-quinovose (C22078, C6H12O8S)
- 6-Sulfo-D-rhamnose (C22507, C6H12O8S)

[Substrate-product pairs]
- 6-Sulfo-beta-D-quinovose / 6-Sulfo-D-rhamnose (RC00289)

This reaction is 6-deoxy-6-sulfo-D-glucopyranose isomerase (2-epimerizing).
KEGG reaction R12996
Also called: 6-sulfo-beta-D-quinovose isomerase (2-epimerizing)

[Enzymes]
- sulfoquinovose isomerase (EC 5.3.1.31)

[Orthologs]
- sulfoquinovose isomerase (yihS, K18479): E. coli yihS

[References]
- Sharma M et al. Molecular Basis of Sulfosugar Selectivity in Sulfoglycolysis. ACS Cent Sci 7:476-487 (2021) PMID:33791429
